Nitrates (part 9 of 10)
Mus musculus, Comparative Toxicogenomics Database, MeSH D009566

- [Particulate Matter results in increased abundance of Nitrates] which results in increased expression of SLC39A1 mRNA (PMID 35964746)
- [Particulate Matter results in increased abundance of Nitrates] which results in increased expression of SLC39A4 mRNA (PMID 35964746)
- [Particulate Matter results in increased abundance of Nitrates] which results in increased expression of SLC44A1 mRNA (PMID 35964746)
- [Particulate Matter results in increased abundance of Nitrates] which results in decreased expression of SLC4A1 mRNA (PMID 35964746)
- [Particulate Matter results in increased abundance of Nitrates] which results in increased expression of SLC50A1 mRNA (PMID 35964746)
- [Particulate Matter results in increased abundance of Nitrates] which results in increased expression of SLC6A4 mRNA (PMID 35964746)
- [Particulate Matter results in increased abundance of Nitrates] which results in increased expression of SLC7A6OS mRNA (PMID 35964746)
- [Particulate Matter results in increased abundance of Nitrates] which results in increased expression of SLFN8 mRNA (PMID 35964746)
- [Particulate Matter results in increased abundance of Nitrates] which results in increased expression of SLU7 mRNA (PMID 35964746)
- [Particulate Matter results in increased abundance of Nitrates] which results in increased expression of SMAD2 mRNA (PMID 35964746)
- [Particulate Matter results in increased abundance of Nitrates] which results in increased expression of SMAD4 mRNA (PMID 35964746)
- [Particulate Matter results in increased abundance of Nitrates] which results in increased expression of SMAGP mRNA (PMID 35964746)
- [Particulate Matter results in increased abundance of Nitrates] which results in increased expression of SMAP2 mRNA (PMID 35964746)
- [Particulate Matter results in increased abundance of Nitrates] which results in increased expression of SMARCA4 mRNA (PMID 35964746)
- [Particulate Matter results in increased abundance of Nitrates] which results in increased expression of SMARCB1 mRNA (PMID 35964746)
- [Particulate Matter results in increased abundance of Nitrates] which results in increased expression of SMARCC2 mRNA (PMID 35964746)
- [Particulate Matter results in increased abundance of Nitrates] which results in increased expression of SMARCD2 mRNA (PMID 35964746)
- [Particulate Matter results in increased abundance of Nitrates] which results in increased expression of SMARCE1 mRNA (PMID 35964746)
- [Particulate Matter results in increased abundance of Nitrates] which results in increased expression of SMC1A mRNA (PMID 35964746)
- [Particulate Matter results in increased abundance of Nitrates] which results in increased expression of SMC3 mRNA (PMID 35964746)
- [Particulate Matter results in increased abundance of Nitrates] which results in increased expression of SMCHD1 mRNA (PMID 35964746)
- [Particulate Matter results in increased abundance of Nitrates] which results in increased expression of SMG9 mRNA (PMID 35964746)
- [Particulate Matter results in increased abundance of Nitrates] which results in increased expression of SMIM11 mRNA (PMID 35964746)
- [Particulate Matter results in increased abundance of Nitrates] which results in increased expression of SMIM12 mRNA (PMID 35964746)
- [Particulate Matter results in increased abundance of Nitrates] which results in increased expression of SMIM14 mRNA (PMID 35964746)
- [Particulate Matter results in increased abundance of Nitrates] which results in increased expression of SMIM15 mRNA (PMID 35964746)
- [Particulate Matter results in increased abundance of Nitrates] which results in increased expression of SMIM19 mRNA (PMID 35964746)
- [Particulate Matter results in increased abundance of Nitrates] which results in increased expression of SMIM20 mRNA (PMID 35964746)
- [Particulate Matter results in increased abundance of Nitrates] which results in increased expression of SMIM3 mRNA (PMID 35964746)
- [Particulate Matter results in increased abundance of Nitrates] which results in increased expression of SMN1 mRNA (PMID 35964746)
- [Particulate Matter results in increased abundance of Nitrates] which results in increased expression of SMPD1 mRNA (PMID 35964746)
- [Particulate Matter results in increased abundance of Nitrates] which results in increased expression of SMTN mRNA (PMID 35964746)
- [Particulate Matter results in increased abundance of Nitrates] which results in increased expression of SMU1 mRNA (PMID 35964746)
- [Particulate Matter results in increased abundance of Nitrates] which results in increased expression of SNAP23 mRNA (PMID 35964746)
- [Particulate Matter results in increased abundance of Nitrates] which results in increased expression of SNAP29 mRNA (PMID 35964746)
- [Particulate Matter results in increased abundance of Nitrates] which results in increased expression of SNAPC2 mRNA (PMID 35964746)
- [Particulate Matter results in increased abundance of Nitrates] which results in increased expression of SNAPC5 mRNA (PMID 35964746)
- [Particulate Matter results in increased abundance of Nitrates] which results in increased expression of SNIP1 mRNA (PMID 35964746)
- [Particulate Matter results in increased abundance of Nitrates] which results in increased expression of SNN mRNA (PMID 35964746)
- [Particulate Matter results in increased abundance of Nitrates] which results in increased expression of SNORD35B mRNA (PMID 35964746)
- [Particulate Matter results in increased abundance of Nitrates] which results in increased expression of SNRNP200 mRNA (PMID 35964746)
- [Particulate Matter results in increased abundance of Nitrates] which results in increased expression of SNRNP40 mRNA (PMID 35964746)
- [Particulate Matter results in increased abundance of Nitrates] which results in increased expression of SNRNP70 mRNA (PMID 35964746)
- [Particulate Matter results in increased abundance of Nitrates] which results in increased expression of SNRPA mRNA (PMID 35964746)
- [Particulate Matter results in increased abundance of Nitrates] which results in increased expression of SNRPB mRNA (PMID 35964746)
- [Particulate Matter results in increased abundance of Nitrates] which results in increased expression of SNRPD2 mRNA (PMID 35964746)
- [Particulate Matter results in increased abundance of Nitrates] which results in increased expression of SNW1 mRNA (PMID 35964746)
- [Particulate Matter results in increased abundance of Nitrates] which results in increased expression of SNX17 mRNA (PMID 35964746)
- [Particulate Matter results in increased abundance of Nitrates] which results in increased expression of SNX2 mRNA (PMID 35964746)
- [Particulate Matter results in increased abundance of Nitrates] which results in increased expression of SNX20 mRNA (PMID 35964746)
- [Particulate Matter results in increased abundance of Nitrates] which results in increased expression of SNX5 mRNA (PMID 35964746)
- [Particulate Matter results in increased abundance of Nitrates] which results in increased expression of SNX8 mRNA (PMID 35964746)
- [Particulate Matter results in increased abundance of Nitrates] which results in increased expression of SNX9 mRNA (PMID 35964746)
- [Particulate Matter results in increased abundance of Nitrates] which results in increased expression of SP3 mRNA (PMID 35964746)
- [Particulate Matter results in increased abundance of Nitrates] which results in increased expression of SPA17 mRNA (PMID 35964746)
- [Particulate Matter results in increased abundance of Nitrates] which results in increased expression of SPAG7 mRNA (PMID 35964746)
- [Particulate Matter results in increased abundance of Nitrates] which results in increased expression of SPCS1 mRNA (PMID 35964746)
- [Particulate Matter results in increased abundance of Nitrates] which results in increased expression of SPCS2 mRNA (PMID 35964746)
- [Particulate Matter results in increased abundance of Nitrates] which results in increased expression of SPG21 mRNA (PMID 35964746)
- [Particulate Matter results in increased abundance of Nitrates] which results in increased expression of SPG7 mRNA (PMID 35964746)
- [Particulate Matter results in increased abundance of Nitrates] which results in increased expression of SPHK2 mRNA (PMID 35964746)
- [Particulate Matter results in increased abundance of Nitrates] which results in increased expression of SPIB mRNA (PMID 35964746)
- [Particulate Matter results in increased abundance of Nitrates] which results in increased expression of SPINT2 mRNA (PMID 35964746)
- [Particulate Matter results in increased abundance of Nitrates] which results in increased expression of SPNS2 mRNA (PMID 35964746)
- [Particulate Matter results in increased abundance of Nitrates] which results in increased expression of SPTAN1 mRNA (PMID 35964746)
- [Particulate Matter results in increased abundance of Nitrates] which results in increased expression of SPTBN1 mRNA (PMID 35964746)
- [Particulate Matter results in increased abundance of Nitrates] which results in increased expression of SRD5A3 mRNA (PMID 35964746)
- [Particulate Matter results in increased abundance of Nitrates] which results in increased expression of SREBF1 mRNA (PMID 35964746)
- [Particulate Matter results in increased abundance of Nitrates] which results in increased expression of SREBF2 mRNA (PMID 35964746)
- [Particulate Matter results in increased abundance of Nitrates] which results in increased expression of SRI mRNA (PMID 35964746)
- [Particulate Matter results in increased abundance of Nitrates] which results in increased expression of SRP14 mRNA (PMID 35964746)
- [Particulate Matter results in increased abundance of Nitrates] which results in increased expression of SRP68 mRNA (PMID 35964746)
- [Particulate Matter results in increased abundance of Nitrates] which results in increased expression of SRPK3 mRNA (PMID 35964746)
- [Particulate Matter results in increased abundance of Nitrates] which results in increased expression of SRPRA mRNA (PMID 35964746)
- [Particulate Matter results in increased abundance of Nitrates] which results in increased expression of SRRM1 mRNA (PMID 35964746)
- [Particulate Matter results in increased abundance of Nitrates] which results in increased expression of SRRM2 mRNA (PMID 35964746)
- [Particulate Matter results in increased abundance of Nitrates] which results in increased expression of SRRT mRNA (PMID 35964746)
- [Particulate Matter results in increased abundance of Nitrates] which results in increased expression of SRSF1 mRNA (PMID 35964746)
- [Particulate Matter results in increased abundance of Nitrates] which results in increased expression of SRSF3 mRNA (PMID 35964746)
- [Particulate Matter results in increased abundance of Nitrates] which results in increased expression of SRSF6 mRNA (PMID 35964746)
- [Particulate Matter results in increased abundance of Nitrates] which results in increased expression of SRSF7 mRNA (PMID 35964746)
- [Particulate Matter results in increased abundance of Nitrates] which results in increased expression of SRSF9 mRNA (PMID 35964746)
- [Particulate Matter results in increased abundance of Nitrates] which results in increased expression of SRXN1 mRNA (PMID 35964746)
- [Particulate Matter results in increased abundance of Nitrates] which results in increased expression of SSB mRNA (PMID 35964746)
- [Particulate Matter results in increased abundance of Nitrates] which results in increased expression of SSBP4 mRNA (PMID 35964746)
- [Particulate Matter results in increased abundance of Nitrates] which results in increased expression of SSR2 mRNA (PMID 35964746)
- [Particulate Matter results in increased abundance of Nitrates] which results in increased expression of SSRP1 mRNA (PMID 35964746)
- [Particulate Matter results in increased abundance of Nitrates] which results in increased expression of ST3GAL1 mRNA (PMID 35964746)
- [Particulate Matter results in increased abundance of Nitrates] which results in increased expression of STAC2 mRNA (PMID 35964746)
- [Particulate Matter results in increased abundance of Nitrates] which results in increased expression of STARD10 mRNA (PMID 35964746)
- [Particulate Matter results in increased abundance of Nitrates] which results in increased expression of STARD7 mRNA (PMID 35964746)
- [Particulate Matter results in increased abundance of Nitrates] which results in increased expression of STAT2 mRNA (PMID 35964746)
- [Particulate Matter results in increased abundance of Nitrates] which results in increased expression of STAT5A mRNA (PMID 35964746)
- [Particulate Matter results in increased abundance of Nitrates] which results in increased expression of STAU1 mRNA (PMID 35964746)
- [Particulate Matter results in increased abundance of Nitrates] which results in increased expression of STIM1 mRNA (PMID 35964746)
- [Particulate Matter results in increased abundance of Nitrates] which results in increased expression of STING1 mRNA (PMID 35964746)
- [Particulate Matter results in increased abundance of Nitrates] which results in increased expression of STIP1 mRNA (PMID 35964746)
- [Particulate Matter results in increased abundance of Nitrates] which results in increased expression of STK10 mRNA (PMID 35964746)
- [Particulate Matter results in increased abundance of Nitrates] which results in increased expression of STK24 mRNA (PMID 35964746)
- [Particulate Matter results in increased abundance of Nitrates] which results in increased expression of STOM mRNA (PMID 35964746)
- [Particulate Matter results in increased abundance of Nitrates] which results in increased expression of STT3B mRNA (PMID 35964746)
- [Particulate Matter results in increased abundance of Nitrates] which results in increased expression of STX11 mRNA (PMID 35964746)
- [Particulate Matter results in increased abundance of Nitrates] which results in increased expression of STX16 mRNA (PMID 35964746)
- [Particulate Matter results in increased abundance of Nitrates] which results in increased expression of STX7 mRNA (PMID 35964746)
- [Particulate Matter results in increased abundance of Nitrates] which results in increased expression of STXBP2 mRNA (PMID 35964746)
- [Particulate Matter results in increased abundance of Nitrates] which results in increased expression of SUFU mRNA (PMID 35964746)
- [Particulate Matter results in increased abundance of Nitrates] which results in increased expression of SUMO2 mRNA (PMID 35964746)
- [Particulate Matter results in increased abundance of Nitrates] which results in increased expression of SUMO3 mRNA (PMID 35964746)
- [Particulate Matter results in increased abundance of Nitrates] which results in increased expression of SUPT16 mRNA (PMID 35964746)
- [Particulate Matter results in increased abundance of Nitrates] which results in increased expression of SUPT5 mRNA (PMID 35964746)
- [Particulate Matter results in increased abundance of Nitrates] which results in increased expression of SUPT6 mRNA (PMID 35964746)
- [Particulate Matter results in increased abundance of Nitrates] which results in increased expression of SURF4 mRNA (PMID 35964746)
- [Particulate Matter results in increased abundance of Nitrates] which results in increased expression of SURF6 mRNA (PMID 35964746)
- [Particulate Matter results in increased abundance of Nitrates] which results in increased expression of SUSD1 mRNA (PMID 35964746)
- [Particulate Matter results in increased abundance of Nitrates] which results in increased expression of SUSD3 mRNA (PMID 35964746)
- [Particulate Matter results in increased abundance of Nitrates] which results in increased expression of SWAP70 mRNA (PMID 35964746)
- [Particulate Matter results in increased abundance of Nitrates] which results in increased expression of SWI5 mRNA (PMID 35964746)
- [Particulate Matter results in increased abundance of Nitrates] which results in increased expression of SYF2 mRNA (PMID 35964746)
- [Particulate Matter results in increased abundance of Nitrates] which results in increased expression of SYK mRNA (PMID 35964746)
- [Particulate Matter results in increased abundance of Nitrates] which results in increased expression of SYMPK mRNA (PMID 35964746)
- [Particulate Matter results in increased abundance of Nitrates] which results in increased expression of SYNGR2 mRNA (PMID 35964746)
- [Particulate Matter results in increased abundance of Nitrates] which results in increased expression of SYPL1 mRNA (PMID 35964746)
- [Particulate Matter results in increased abundance of Nitrates] which results in increased expression of SYTL4 mRNA (PMID 35964746)
- [Particulate Matter results in increased abundance of Nitrates] which results in increased expression of SYVN1 mRNA (PMID 35964746)
- [Particulate Matter results in increased abundance of Nitrates] which results in increased expression of SZRD1 mRNA (PMID 35964746)
- [Particulate Matter results in increased abundance of Nitrates] which results in increased expression of TACC1 mRNA (PMID 35964746)
- [Particulate Matter results in increased abundance of Nitrates] which results in increased expression of TADA2B mRNA (PMID 35964746)
- [Particulate Matter results in increased abundance of Nitrates] which results in increased expression of TAF12 mRNA (PMID 35964746)
- [Particulate Matter results in increased abundance of Nitrates] which results in increased expression of TAF15 mRNA (PMID 35964746)
- [Particulate Matter results in increased abundance of Nitrates] which results in increased expression of TAP1 mRNA (PMID 35964746)
- [Particulate Matter results in increased abundance of Nitrates] which results in increased expression of TAP2 mRNA (PMID 35964746)
- [Particulate Matter results in increased abundance of Nitrates] which results in increased expression of TAPBP mRNA (PMID 35964746)
- [Particulate Matter results in increased abundance of Nitrates] which results in increased expression of TAPBPL mRNA (PMID 35964746)
- [Particulate Matter results in increased abundance of Nitrates] which results in increased expression of TARDBP mRNA (PMID 35964746)
- [Particulate Matter results in increased abundance of Nitrates] which results in increased expression of TBC1D10A mRNA (PMID 35964746)
- [Particulate Matter results in increased abundance of Nitrates] which results in increased expression of TBC1D10B mRNA (PMID 35964746)
- [Particulate Matter results in increased abundance of Nitrates] which results in increased expression of TBC1D10C mRNA (PMID 35964746)
- [Particulate Matter results in increased abundance of Nitrates] which results in increased expression of TBC1D17 mRNA (PMID 35964746)
- [Particulate Matter results in increased abundance of Nitrates] which results in increased expression of TBC1D20 mRNA (PMID 35964746)
- [Particulate Matter results in increased abundance of Nitrates] which results in increased expression of TBC1D22A mRNA (PMID 35964746)
- [Particulate Matter results in increased abundance of Nitrates] which results in increased expression of TBC1D5 mRNA (PMID 35964746)
- [Particulate Matter results in increased abundance of Nitrates] which results in increased expression of TBCB mRNA (PMID 35964746)
- [Particulate Matter results in increased abundance of Nitrates] which results in increased expression of TBK1 mRNA (PMID 35964746)
- [Particulate Matter results in increased abundance of Nitrates] which results in increased expression of TBPL1 mRNA (PMID 35964746)
- [Particulate Matter results in increased abundance of Nitrates] which results in increased expression of TCF20 mRNA (PMID 35964746)
- [Particulate Matter results in increased abundance of Nitrates] which results in increased expression of TCF25 mRNA (PMID 35964746)
- [Particulate Matter results in increased abundance of Nitrates] which results in increased expression of TCF3 mRNA (PMID 35964746)
- [Particulate Matter results in increased abundance of Nitrates] which results in increased expression of TCOF1 mRNA (PMID 35964746)
- [Particulate Matter results in increased abundance of Nitrates] which results in increased expression of TDP2 mRNA (PMID 35964746)
- [Particulate Matter results in increased abundance of Nitrates] which results in increased expression of TEC mRNA (PMID 35964746)
- [Particulate Matter results in increased abundance of Nitrates] which results in increased expression of TECR mRNA (PMID 35964746)
- [Particulate Matter results in increased abundance of Nitrates] which results in increased expression of TERF2 mRNA (PMID 35964746)
- [Particulate Matter results in increased abundance of Nitrates] which results in increased expression of TERF2IP mRNA (PMID 35964746)
- [Particulate Matter results in increased abundance of Nitrates] which results in increased expression of TEX261 mRNA (PMID 35964746)
- [Particulate Matter results in increased abundance of Nitrates] which results in increased expression of TFAM mRNA (PMID 35964746)
- [Particulate Matter results in increased abundance of Nitrates] which results in increased expression of TFG mRNA (PMID 35964746)
- [Particulate Matter results in increased abundance of Nitrates] which results in increased expression of TGFB1 mRNA (PMID 35964746)
- [Particulate Matter results in increased abundance of Nitrates] which results in increased expression of THAP11 mRNA (PMID 35964746)
- [Particulate Matter results in increased abundance of Nitrates] which results in increased expression of THAP7 mRNA (PMID 35964746)
- [Particulate Matter results in increased abundance of Nitrates] which results in increased expression of THEM6 mRNA (PMID 35964746)
- [Particulate Matter results in increased abundance of Nitrates] which results in increased expression of THOC3 mRNA (PMID 35964746)
- [Particulate Matter results in increased abundance of Nitrates] which results in increased expression of THRAP3 mRNA (PMID 35964746)
- [Particulate Matter results in increased abundance of Nitrates] which results in increased expression of THUMPD1 mRNA (PMID 35964746)
- [Particulate Matter results in increased abundance of Nitrates] which results in increased expression of TIAL1 mRNA (PMID 35964746)
- [Particulate Matter results in increased abundance of Nitrates] which results in increased expression of TIMM13 mRNA (PMID 35964746)
- [Particulate Matter results in increased abundance of Nitrates] which results in increased expression of TIMM23 mRNA (PMID 35964746)
- [Particulate Matter results in increased abundance of Nitrates] which results in increased expression of TIMM29 mRNA (PMID 35964746)
- [Particulate Matter results in increased abundance of Nitrates] which results in increased expression of TIMM50 mRNA (PMID 35964746)
- [Particulate Matter results in increased abundance of Nitrates] which results in increased expression of TINF2 mRNA (PMID 35964746)
- [Particulate Matter results in increased abundance of Nitrates] which results in increased expression of TK2 mRNA (PMID 35964746)
- [Particulate Matter results in increased abundance of Nitrates] which results in increased expression of TLE3 mRNA (PMID 35964746)
- [Particulate Matter results in increased abundance of Nitrates] which results in increased expression of TLE5 mRNA (PMID 35964746)
- [Particulate Matter results in increased abundance of Nitrates] which results in increased expression of TLK1 mRNA (PMID 35964746)
- [Particulate Matter results in increased abundance of Nitrates] which results in increased expression of TLN1 mRNA (PMID 35964746)
- [Particulate Matter results in increased abundance of Nitrates] which results in increased expression of TLNRD1 mRNA (PMID 35964746)
- [Particulate Matter results in increased abundance of Nitrates] which results in increased expression of TLR1 mRNA (PMID 35964746)
- [Particulate Matter results in increased abundance of Nitrates] which results in increased expression of TLR9 mRNA (PMID 35964746)
- [Particulate Matter results in increased abundance of Nitrates] which results in increased expression of TM2D2 mRNA (PMID 35964746)
- [Particulate Matter results in increased abundance of Nitrates] which results in increased expression of TM7SF3 mRNA (PMID 35964746)
- [Particulate Matter results in increased abundance of Nitrates] which results in increased expression of TMBIM4 mRNA (PMID 35964746)
- [Particulate Matter results in increased abundance of Nitrates] which results in increased expression of TMC8 mRNA (PMID 35964746)
- [Particulate Matter results in increased abundance of Nitrates] which results in increased expression of TMED7 mRNA (PMID 35964746)
- [Particulate Matter results in increased abundance of Nitrates] which results in increased expression of TMED9 mRNA (PMID 35964746)
- [Particulate Matter results in increased abundance of Nitrates] which results in increased expression of TMEM109 mRNA (PMID 35964746)
- [Particulate Matter results in increased abundance of Nitrates] which results in increased expression of TMEM11 mRNA (PMID 35964746)
- [Particulate Matter results in increased abundance of Nitrates] which results in increased expression of TMEM123 mRNA (PMID 35964746)
- [Particulate Matter results in increased abundance of Nitrates] which results in increased expression of TMEM131L mRNA (PMID 35964746)
- [Particulate Matter results in increased abundance of Nitrates] which results in increased expression of TMEM14C mRNA (PMID 35964746)
- [Particulate Matter results in increased abundance of Nitrates] which results in increased expression of TMEM158 mRNA (PMID 35964746)
- [Particulate Matter results in increased abundance of Nitrates] which results in increased expression of TMEM160 mRNA (PMID 35964746)
- [Particulate Matter results in increased abundance of Nitrates] which results in increased expression of TMEM176B mRNA (PMID 35964746)
- [Particulate Matter results in increased abundance of Nitrates] which results in increased expression of TMEM19 mRNA (PMID 35964746)
- [Particulate Matter results in increased abundance of Nitrates] which results in increased expression of TMEM222 mRNA (PMID 35964746)
- [Particulate Matter results in increased abundance of Nitrates] which results in increased expression of TMEM242 mRNA (PMID 35964746)
- [Particulate Matter results in increased abundance of Nitrates] which results in increased expression of TMEM250 mRNA (PMID 35964746)
- [Particulate Matter results in increased abundance of Nitrates] which results in increased expression of TMEM40 mRNA (PMID 35964746)
- [Particulate Matter results in increased abundance of Nitrates] which results in increased expression of TMEM50A mRNA (PMID 35964746)
- [Particulate Matter results in increased abundance of Nitrates] which results in increased expression of TMEM50B mRNA (PMID 35964746)
- [Particulate Matter results in increased abundance of Nitrates] which results in increased expression of TMEM9 mRNA (PMID 35964746)
- [Particulate Matter results in increased abundance of Nitrates] which results in increased expression of TMEM9B mRNA (PMID 35964746)
- [Particulate Matter results in increased abundance of Nitrates] which results in decreased expression of TMOD1 mRNA (PMID 35964746)
- [Particulate Matter results in increased abundance of Nitrates] which results in increased expression of TMOD3 mRNA (PMID 35964746)
- [Particulate Matter results in increased abundance of Nitrates] which results in increased expression of TMSB10 mRNA (PMID 35964746)
- [Particulate Matter results in increased abundance of Nitrates] which results in increased expression of TMSB10B mRNA (PMID 35964746)
- [Particulate Matter results in increased abundance of Nitrates] which results in increased expression of TMSB4X mRNA (PMID 35964746)
- [Particulate Matter results in increased abundance of Nitrates] which results in increased expression of TMUB1 mRNA (PMID 35964746)
- TNF protein promotes the reaction [Endotoxins results in increased abundance of Nitrates] (PMID 15659313)
- [Particulate Matter results in increased abundance of Nitrates] which results in increased expression of TNFAIP8 mRNA (PMID 35964746)
- [Particulate Matter results in increased abundance of Nitrates] which results in increased expression of TNFAIP8L2 mRNA (PMID 35964746)
- [Particulate Matter results in increased abundance of Nitrates] which results in increased expression of TNFRSF13B mRNA (PMID 35964746)
- [Particulate Matter results in increased abundance of Nitrates] which results in increased expression of TNFRSF13C mRNA (PMID 35964746)
- [Particulate Matter results in increased abundance of Nitrates] which results in increased expression of TOLLIP mRNA (PMID 35964746)
- [Particulate Matter results in increased abundance of Nitrates] which results in increased expression of TOMM34 mRNA (PMID 35964746)
- [Particulate Matter results in increased abundance of Nitrates] which results in increased expression of TOMM5 mRNA (PMID 35964746)
